fatty acid biosynthesis initiation II

Organism: Escherichia coli K-12 MG1655
Source: EcoCyc 27.1

Identifier: PWY-5966
Pathway class: Fatty Acid Biosynthesis Initiation
Part of: superpathway of fatty acid biosynthesis initiation
Linked pathways: an acetoacetyl-[acp] -> fatty acid elongation -- saturated; fatty acid elongation -- saturated
Evidence: experimental

Summary:
General Background

Fatty acids are key building blocks for lipids and lipoproteins in Escherichia coli and Salmonella enterica subsp. enterica serovar Typhimurium. The overall mechanism of fatty acid biosynthesis is conserved in bacteria and eukaryotes and involves initiation and cyclic elongation stages. Intermediates of the E. coli pathway are used to form specific derivatives such as unsaturated fatty acids, the fatty acids of lipid A, and octanoyl-ACP. 

There are two basic types of fatty acid biosynthesis mechanisms. The type I system is found in mammals and lower eukaryotes. The mammalian system consists of a single gene product that contains all of the reaction centers required to produce a fatty acid, while the system of lower eukaryotes (such as yeast) consists of two genes, whose polypeptide products combine to form a multifunctional complex. Type II systems are found in bacteria, plants [PMID 15952903], parasites of the phylum Apicomplexa [PMID 17112527], and mitochondria [PMID 12882974, 12654921]. The reactions in these systems are catalyzed by a series of individual soluble proteins that are each encoded by a discrete gene, and the pathway intermediates are transferred between the enzymes as thioesters of ACP.

The best studied pathway is that of Escherichia coli K-12, from which all the enzymes have been purified and crystallized. In plants fatty acid synthesis occurs mainly in plastids of leaf mesophyll cells, seeds, and oil-accumulating fruits. Although most of the synthesis occurs in plastids, it has been shown that mitochondria are also capable of synthesizing fatty acids [PMID 14660674].

Fatty acid biosynthesis starts with an initiation sequence that produces acetoacetyl-ACP, an activated molecule that is used for subsequent elongation reactions, which ultimately produce the final fatty acid products. This pathway describes only the initiation sequence, subsequent elongation reactions are described in the pathways fatty acid elongation -- saturated and (5Z)-dodecenoate biosynthesis I.

About This Pathway

Escherichia coli K-12 has several different routes in which it can produce acetoacetyl-ACP, using different combinations of its three β-ketoacyl-ACP synthases (KAS). KASI, KASII and KASIII are encoded by fabB, fabF and fabH respectively. In general, the fabH-encoded enzyme is responsible for the initiation of fatty acid elongation, utilizing acyl-CoA primers, while the fabB/fabF products are responsible for the subsequent rounds of elongation, condensing malonyl-ACP with different length acyl-ACPs to extend the acyl chain by two carbons [PMID 15952903, 18384517].

In this theoretical pathway all three β-ketoacyl-ACP synthases participate. In the first reaction acetyl-CoA is transacylated to a holo-ACP by acetyl-CoA:ACP transacylase activity. This activity has been attributed to KASIII, although it is a minor activity of the enzyme (the trans-acylation specific activity is only about 200-fold less than the enzyme's condensation activity). It is possible that another acetyl transacylase exists in E. coli, although this has not been verified [PMID 3291856, 1551888].

The product of this reaction, acetyl-ACP, can be condensed with malonyl-ACP by either KASI or KASII to form acetoacetyl-ACP. While these reactions have been verified in vitro [PMID 6988423, 7002930], the importance of this route in vivo is not clear, since these enzymes are believed to be primarily responsible for elongation reactions [PMID 15952903].

Other mechanisms for fatty acid biosynthesis initiation in E. coli K-12 are described in fatty acid biosynthesis initiation (type II) and fatty acid biosynthesis initiation III.

Review: Cronan, J.E. and C.O. Rock (2008) "Biosynthesis of Membrane Lipids" EcoSal 3.6.4

Reaction steps:
1. a holo-[acyl-carrier protein] + acetyl-CoA <=> an acetyl-[acp] + coenzyme A (EC 2.3.1.38; ACP-S-ACETYLTRANSFER-RXN)
   enzyme: acetyl-CoA:ACP transacylase, encoded by fabH (b1091); inhibited by thiolactomycin, iodoacetamide, coenzyme A (competitive), pantetheine (competitive), N-ethylmaleimide; evidence: experimental, PMID 1551888. Note: Acetyl-CoA can be converted into acetyl-ACP by the ACP S-acetyltransferase enzyme. The resulting acetyl-ACP can serve as the primer when alternative condensing enzymes such as KASI participate in the initiation of fatty acid production [PMID 8246839]. Both transacylase and KASIII activities are carried out by the same protein, coded for by the fabH gene [PMID 1551888].
2. a malonyl-[acp] + an acetyl-[acp] + H+ => a holo-[acyl-carrier protein] + an acetoacetyl-[acp] + CO2 (EC 2.3.1.41, 2.3.1.179; 3-OXOACYL-ACP-SYNTH-BASE-RXN)
   enzyme: acetoacetyl-[acp] synthase, encoded by fabB (b2323); inhibited by iodoacetamide, cerulenin, thiolactomycin; evidence: experimental, PMID 8910376. Note: The enzyme was initially purified from E. coli B [PMID 4901371, 237914].
   enzyme: acetoacetyl-[acp] synthase, encoded by fabF (b1095); inhibited by cerulenin, thiolactomycin; evidence: experimental, PMID 237914

Genes (4): fabH, fabB, fabF, acpP
